Organism: Lacticaseibacillus casei (strain BL23) (Lactobacillus casei)

Member: Glycerol-3-phosphate dehydrogenase [NAD(P)+], gene gpsA (LCABL_10610), UniProt B3WCP6, EC 1.1.1.94
  dihydroxyacetone phosphate + NADH + H(+) => sn-glycerol 3-phosphate + NAD(+) [RHEA:11092]
  dihydroxyacetone phosphate + NADPH + H(+) => sn-glycerol 3-phosphate + NADP(+) [RHEA:11096]
  Location: Cytoplasm
  Function: Catalyzes the reduction of the glycolytic intermediate dihydroxyacetone phosphate (DHAP) to sn-glycerol 3-phosphate (G3P), the key precursor for phospholipid synthesis.
  Evidence for the pathway: by sequence model

Pathway: glycerophospholipid metabolism (membrane lipid metabolism) in Lacticaseibacillus casei (strain BL23) (Lactobacillus casei).
